Signaling mechanisms for the activation of HAT and HDAC
HATs and HDACs in neurodegeneration: a tale of disconcerted acetylation homeostasis. RN Saha, et al. Cell Death Differ. ;13(4):539-550. PMC1963416, Figure 1

Signaling mechanisms for the activation of HAT and HDAC. (a) Pathways for the activation of CBP HAT in neurons. Activity-dependent activation of CBP depends on CAMK-IV-dependent phosphorylation on Ser 301. CBP is also activated by elevation in cAMP level. Ethanol, for example, phosphorylates adenosine A2 receptor by blocking adenosine uptake and its buildup. Subsequently, cAMP level is increased by adenylyl cyclase. cAMP-mediated activation of CBP is dependent on type-I PKA-mediated phosphorylation. Growth factors (like NGF) can trigger CBP phosphorylation via p42/p44 MAPK, which has been shown to interact directly with CBP. NGF can also trigger Ras pathway to mediate phosphorylation of 90 kDa ribosomal S6 kinase (RSK), which binds to CBP and canalizes expression of genes dependent on Ras pathway. However, this interaction inhibits expression of genes with CRE elements in PC12 cells. (b and c) Different modus operandi of class-I and class-II HDACs. HDAC1, HDAC2 and HDAC3 are phosphorylated by a distinct set of kinases. Once phosphorylated, they assemble into greater repressive complexes showing greater enzymatic activity and inhibit gene expression. In contrast, phosphorylation of HDAC8 decreases its enzymatic activity. Among all the represented HDAC complexes, the HDAC1/2-Co-REST complex is neuron specific. On the other hand, as shown in myoblasts, several type-II HDACs, once phosphorylated, are exported from the nucleus in complex with 14-3-3 proteins. The binding of HDACs with 14-3-3 proteins results in their release from the repression complex, allowing expression of the gene. Whether similar mechanisms are applicable to neurons is yet to be verified. Blue connectors represent kinase activity

Candidate Homo sapiens genes, from OCR of the figure and alias matching: NGF, HDAC8, HDAC1, HDAC2
